Curated chemical-gene interactions, Comparative Toxicogenomics Database
Organism: Homo sapiens

The compound results in decreased phosphorylation of protein:
- AKT1, NFKBIB, RELA (PMID 30452899)

The compound results in increased expression of protein:
- BAX, PARP1, TP53 (PMID 30452899)

The compound results in decreased expression of protein:
- BCL2 (PMID 30452899)

The compound results in increased cleavage of protein:
- CASP3 (PMID 30452899)

Interactions in context:
- Acetylcysteine inhibits the reaction [the compound results in decreased phosphorylation of AKT1 protein] (PMID 30452899)
- Acetylcysteine inhibits the reaction [the compound results in increased cleavage of CASP9 protein] (PMID 30452899)
- 2-(4-morpholinyl)-8-phenyl-4H-1-benzopyran-4-one promotes the reaction [the compound results in decreased phosphorylation of NFKBIB protein] (PMID 30452899)
- Acetylcysteine inhibits the reaction [the compound results in decreased phosphorylation of NFKBIB protein] (PMID 30452899)
- the compound inhibits the reaction [TNF protein results in increased phosphorylation of NFKBIB protein] (PMID 30452899)
- 2-(4-morpholinyl)-8-phenyl-4H-1-benzopyran-4-one promotes the reaction [the compound results in decreased phosphorylation of RELA protein] (PMID 30452899)
- [Acetylcysteine co-treated with the compound] results in decreased phosphorylation of RELA protein (PMID 30452899)
- the compound inhibits the reaction [TNF protein results in increased phosphorylation of RELA protein] (PMID 30452899)

Effects on cell and tissue processes:
- the compound results in increased apoptotic process, in A549 Cells (PMID 30452899)
- 2-(4-morpholinyl)-8-phenyl-4H-1-benzopyran-4-one promotes the reaction [the compound results in decreased cell population proliferation], in A549 Cells (PMID 30452899)
- Acetylcysteine inhibits the reaction [the compound results in decreased cell population proliferation], in A549 Cells (PMID 30452899)
- IGF1 protein inhibits the reaction [the compound results in decreased cell population proliferation], in A549 Cells (PMID 30452899)
- the compound results in decreased cell population proliferation, in A549 Cells (PMID 30452899)
- the compound results in increased negative regulation of mitotic cell cycle, in A549 Cells (PMID 30452899)
- the compound results in increased reactive oxygen species biosynthetic process, in A549 Cells (PMID 30452899)

Compound: oenothein B (MeSH C080077)
